MNXR201280: reaction in the MetaNetX namespace

Reaction: D-glucose (MNXM1364061) + H2O2 (MNXM732620) = O2 (MNXM735438) + D-sorbitol (MNXM736685)
Mass and charge balanced.
Compounds:
- D-glucose (MNXM1364061; chebi:4167), C6H12O6, charge 0, SMILES OC[C@H]1OC(O)[C@H](O)[C@@H](O)[C@@H]1O
- H2O2 (MNXM732620; chebi:16240), H2O2, charge 0, SMILES [H]OO[H]
- O2 (MNXM735438; chebi:15379), O2, charge 0, SMILES O=O
- D-sorbitol (MNXM736685; chebi:17924), C6H14O6, charge 0, SMILES OC[C@@H](O)[C@@H](O)[C@H](O)[C@@H](O)CO

The same reaction in each source database:
- Rhea 69524: D-sorbitol + O2 = D-glucose + H2O2
